SKAP1: innate immunity interactions
Curated in InnateDB. Organism: Homo sapiens.

STAT5B physically associates with SKAP1 gene (physical association; SKAP1 DNA). chromatin immunoprecipitation array, CD4-positive, alpha-beta T cell, peripheral blood, PMID 24497979